GALNT2 (Homo sapiens): relations recorded in HumanCyc
The pairs below are inferred automatically from reactions and complexes. Any citations are for those, not for the pair itself.

GALNT2 catalyses a step that follows the step catalysed by CDC14A; CDC14B; CDC14C; CDKN3; CHP1; CTDNEP1; CTDP1; CTDSP1; CTDSP2; DUSP1; DUSP10; DUSP12; DUSP13A; DUSP13B; DUSP14; DUSP15; DUSP16; DUSP18; DUSP19; DUSP2; DUSP21; DUSP22; DUSP23; DUSP26; DUSP28.
GALNT2 catalyses a step that follows the step catalysed by DUSP29; DUSP3; DUSP4; DUSP5; DUSP6; DUSP7; DUSP8; DUSP9; EPM2A; GALE [PMID 15175331]; ILKAP; OGA [PMID 11788610]; PHLPP1; PHLPP2; PPEF1; PPEF2; PPM1A; PPM1B; PPM1D; PPM1E; PPM1F; PPM1G; PPM1H; PPM1J; PPM1K.
GALNT2 catalyses a step that follows the step catalysed by PPM1L; PPM1M; PPM1N; PPP1CA; PPP1CC; PPP1R10; PPP1R1C; PPP1R2C; PPP1R2P1; PPP1R3B; PPP1R3C; PPP1R3D; PPP1R7; PPP2CA; PPP2R1A; PPP2R5C; PPP3CA; PPP3CB; PPP3CC; PPP3R2; PPP4C; PPP4R1L; PPP4R2; PPP5C; PPP6C.
GALNT2 catalyses a step that follows the step catalysed by PPTC7; PTEN [PMID 9256433]; PTPMT1; SSH1; SSH2; SSH3; SSU72; UBLCP1; UGT2A1.
GALNT2 catalyses a step that precedes the step catalysed by NME1 [PMID 9924799]; NME2 [PMID 9924799]; NME2P1; NME3; NME4 [PMID 9098850]; NME5; NME6; NME7; RRM1 [PMID 16376858]; RRM2 [PMID 16376858]; RRM2B.
GALNT2 controls consumption of UDP-N-acetyl-alpha-D-galactosamine(2-).
GALNT2 controls production of UDP(3-) [PMID 9295285, 9394011, 9765313, 10767557, 12417297, 12507512 and 3 more].